Reaction: (7Z,10Z)-hexadecadienoic acid (MNXM39223) [side 1] = (7Z,10Z)-hexadecadienoic acid (MNXM39223) [side 2]
Mass and charge balanced. Transport between compartments.
Compounds:
- (7Z,10Z)-hexadecadienoic acid (MNXM39223; chebi:86147), C16H28O2, charge 0, SMILES CCCCC/C=C\C/C=C\CCCCCC(=O)O

The same reaction in each source database:
- BiGG: 7Z,10Z-Hexadecadienoic Acid [model boundary] = 7Z,10Z-Hexadecadienoic Acid [extracellular]

Names: Exchange of 7Z, 10Z-Hexadecadienoic Acid

Source identifiers: BiGG EX_thexdd_e
MetaNetX MNXR157139
